Limd1: innate immunity interactions
Curated in InnateDB. Organism: Mus musculus.

- TRAF6 physically interacts with Limd1 (physical interaction). anti tag coimmunoprecipitation, kidney cell line, PMID 17092936
- Traf6 physically interacts with Limd1 (physical interaction). coimmunoprecipitation, osteoclast, bone marrow, PMID 17092936